# kindlin 1
KEGG ortholog K17082
Symbol: FERMT1, KIND1

[Pathways]
Integrin signaling (map04518)

[Diseases]
Kindler syndrome (H00588)

[Functional classification]
KEGG Orthology (KO) > Brite Hierarchies > Protein families: genetic information processing > Chromosome and associated proteins
KEGG Orthology (KO) > Brite Hierarchies > Protein families: signaling and cellular processes > Domain-containing proteins not elsewhere classified
Chromosome and associated proteins > Eukaryotic type > Centrosome formation proteins > Spindle formation proteins
Domain-containing proteins not elsewhere classified > Pleckstrin homology (PH) domain-containing proteins > Other PH domain-containing proteins

[Genes in model organisms]
Homo sapiens (human): FERMT1
Mus musculus (house mouse): Fermt1
Rattus norvegicus (rat): Fermt1
Danio rerio (zebrafish): fermt1

[References]
Kloeker S et al. The Kindler syndrome protein is regulated by transforming growth factor-beta and involved in integrin-mediated adhesion. J Biol Chem 279:6824-33 (2004) PMID:14634021
